Text mining of the figure suggests these Homo sapiens genes: PTEN, ATG101, MTOR, TSC2, TSC1, UVRAG, AMBRA1, ATG12, ATG10, ATG7, ATG4C, ATG3, SNAR-E

Caption: The induction of autophagy by various stimuli (e.g. starvation, hypoxia, etc) signals through the activation of the TSC1/TSC2 complex that leads to the inhibition of mTOR. Dephosphorylated mAtg13 resulting from mTOR inactivation then associates with and activates the Atg1/ULK kinase. Together, they form the Atg1 kinase complex with FIP200 and Atg101, triggering the autophagic cascade. Vesicle nucleation is primarily driven by the class III phosphatidylinositol (PtdIns) 3-kinase (PI3KC3) complex. The core subunits of this complex include PI3KC3, p150, and Beclin1. Recent data suggest that mulitple Beclin1 complexes may be involved in the mammalian autophagy regulation. In pariticular, the tumor suppressor, UVRAG, Bif-1 (an UVRAG interactor), and probably Ambra-1 associate with Beclin1 to activate autophagy. This is frequently dysregulated in many human cancers. Additionally, Atg14 was also found to promote atuophagy by forming a separate complex with Beclin1. The anti-apoptotic Bcl-2 proteins negatively regulate autophagy by sequestering Beclin1. This is counteracted by the proapoptotic BH3-only molecules which promote autophagy by freeing Beclin1 from Bcl-2 inhibition. Two ubiquitin-like conjugation systems are involved in autophagosomal membrane expansion and completion: one is the Atg8/LC3-phosphatidylethanolamine (PE) conjugation, the other is the Atg12-Atg5-Atg16 conjugation. After proteolytic cleavage of its carboxyterminus by the Atg4C cystein protease, Atg8 is coupled to the membrane lipid PE after sequential processing by Atg7, an E1-like enzyme and Atg3, an E2-like enzyme. Atg12 is conjugated to Atg5 in a similar manner except Atg10 is used as the E2 enzyme instead of Atg3. During this conjugation process, the interation of ubiquitin-like Atg8 with Atg3 can be severely disturbed by FLIP, an oncogenic protein. In contrast, proapoptotic DAPK positively regulates this process by associating with an Atg8/LC3-interacting cytoskeleton molecule, MAP1B. The fusion of the autophagosome with the lysosome signifies the maturation stage of the autophagy pathway, a step that is least understood but has been found to functionally converge with the endocytic pathway. Lysosomal fusion is driven by SNAREs, the small GTPase Rab7, PI3KC3, and the HOPS complex which consists of the class C vacuolar protein sorting (C/Vps) complex core (Vps11, Vps16, Vps18, and Vps33) and two additional subunits Vps39 and Vps41 [–]. UVRAG forms a complex with HOPS and facilitates HOPS-mediated membrane tethering, which likely involves Rab7 activation. In addition, Rubicon was recently found to associate with the endosome-associated PI3KC3 complex, exerting an inhibitory effect on the PI3KC3 activity and the fusion of the autophagosome with the lysosome. Not only are effector proteins of autophagy implicated in cancer development, but the autophagy pathway is also regulated by both oncogenes and tumor suppressors.
Paper: Autophagy Genes as Tumor Suppressors. Chengyu Liang, et al. Curr Opin Cell Biol. ;22(2):226-233. PMC2854193, Figure 1
Pathway figure: Autophagy Genes as Tumor Suppressors
